Essential plastid biogenesis genes

Organism: Plasmodium falciparum 3D7
Source: Malaria Parasite Metabolic Pathways (MPMP)

Proteins in the map:
- PF3D7_1239700: ATP-dependent zinc metalloprotease FTSH 1
- PF3D7_1126100: autophagy-related protein 7, putative
- PF3D7_0518100
- PF3D7_1305100: protein AMR3
- PF3D7_1363700: apicoplast minus rescue 1
- PF3D7_0913500: apicoplast-minus ipp-rescued 4
- PF3D7_1408700: conserved Plasmodium protein, unknown function
- PF3D7_1114900: filamin domain-containing protein, putative
- PF3D7_0910100: exportin-T
- PF3D7_1417800: DNA replication licensing factor MCM2
- PF3D7_1433800: conserved Plasmodium protein, unknown function
- PF3D7_1203300: tbcc domain-containing protein, putative

Category: Physiology > Apicoplast functions
